EC 2.3.1.64: agmatine N4-coumaroyltransferase (BRENDA)
Synonyms: ACT, agmatine coumaroyltransferase, At5g61160 protein, AtACT, coumaroyltransferase, agmatine, p-coumaroyl-CoA-agmatine N-p-coumaroyltransferase
KEGG pathways: Arginine and proline metabolism; Biosynthesis of secondary metabolites
MetaCyc pathways: hordatine biosynthesis

Protein in Hordeum vulgare: barley, cv. claret [Bird 1981]; studied in [Bird 1983a]; cv. Proctor [Bird 1983b]; ACT-1 (A9ZPJ6) (isoenzymes 1-3) [Burhenne 2003]; ACT-1 (A9ZPJ6) [Nomura 2007]; ACT-1 (A9ZPJ6), ACT-2 (A9ZPJ7) (ACT-1 (A9ZPJ6): isoform ACT1-1; cultivars Betzes, Fibersnow, and Wasedori-nijo; ACT-2 (A9ZPJ7): isoform ACT2; cultivars Betzes, Fibersnow, and Wasedori-nijo) [Yamane 2021]
Natural substrates and products in Hordeum vulgare: 4-coumaroyl-CoA + agmatine -> CoA + 4-coumaroylagmatine (reaction in hordatine anabolism) [Bird 1981]; 4-coumaroyl-CoA + agmatine -> CoA + N-(4-guanidinobutyl)-4-hydroxycinnamamide [Yamane 2021]
Substrates and products in Hordeum vulgare: 4-coumaroyl-CoA + agmatine -> CoA + 4-coumaroylagmatine [Bird 1981, Burhenne 2003]; 4-coumaroyl-CoA + agmatine -> CoA + 4-coumaroylagmatine (no activity with putrescine, spermidine, spermine, cadaverine, arginine, homoarginine) [Bird 1983a, Bird 1983b]; caffeoyl-CoA + agmatine -> CoA + caffeoylagmatine [Bird 1983a, Bird 1983b, Burhenne 2003, Yamane 2021]; feruloyl-CoA + agmatine -> CoA + feruloyl agmatine [Bird 1983a, Bird 1983b, Burhenne 2003]; 4-coumaroyl-CoA + agmatine -> CoA + 4-coumaroylagmatine (no activity with N-carbamoylputrescine, homoagmatine) [Bird 1983b]; cinnamoyl-CoA + agmatine -> CoA + cinnamoyl agmatine [Bird 1983b]; sinapoyl-CoA + agmatine -> CoA + sinapoyl agmatine [Bird 1983b]; 4-coumaroyl-CoA + putrescine -> CoA + coumaroylputrescine [Yamane 2021]; 4-coumaroyl-CoA + spermidine -> CoA + coumaroylspermidine [Yamane 2021]; 4-coumaroyl-CoA + spermine -> CoA + coumaroylspermine [Yamane 2021]; cinnamoyl-CoA + agmatine -> CoA + cinnamoylagmatine [Yamane 2021]; feruloyl-CoA + agmatine -> CoA + feruloylagmatine [Yamane 2021]
Activators (+) in Hordeum vulgare: 1-mercapto-2,3-propanediol (1 mM is required for optimal activity) [Burhenne 2003]; 2-mercaptoethanol (1 mM is required for optimal activity) [Burhenne 2003]
Inhibitors (-) in Hordeum vulgare: CuSO4 (10 mM, 85% inhibition) [Burhenne 2003]; dithiothreitol (30% inhibition) [Burhenne 2003]; MnCl2 (10 mM, 29% inhibition) [Burhenne 2003]; ZnSO4 (10 mM, 99% inhibition) [Burhenne 2003]
KM in Hordeum vulgare: 0.00074 mM for 4-coumaroyl-CoA [Bird 1983a]; 0.012 mM for agmatine [Bird 1983a]; 0.0013 mM for feruloyl-CoA [Bird 1983b]; 0.0015 mM for 4-coumaroyl-CoA [Bird 1983b]; 0.0033 mM for caffeoyl-CoA [Bird 1983b]; 0.0033 mM for cinnamoyl-CoA [Bird 1983b]; 0.0095 mM for agmatine [Bird 1983b]; 0.05 mM for sinapoyl-CoA [Bird 1983b]; 0.001 mM for 4-coumaroyl-CoA (isoenzyme 1) [Burhenne 2003]; 0.0016 mM for 4-coumaroyl-CoA (isoenzyme 3) [Burhenne 2003]; 0.0017 mM for feruloyl-CoA (isoenzyme 3) [Burhenne 2003]; 0.0021 mM for 4-coumaroyl-CoA (isoenzyme 2) [Burhenne 2003]; 0.0021 mM for 4-coumaroyl-CoA (recombinant enzyme) [Burhenne 2003]; 0.0041 mM for feruloyl-CoA (isoenzyme 2) [Burhenne 2003]; 0.0043 mM for caffeoyl-CoA (isoenzyme 2) [Burhenne 2003]; 0.0043 mM for caffeoyl-CoA (recombinant enzyme) [Burhenne 2003]; 0.0052 mM for agmatine (isoenzyme 1) [Burhenne 2003]; 0.0052 mM for agmatine (isoenzyme 3) [Burhenne 2003]; 0.0053 mM for caffeoyl-CoA (isoenzyme 3) [Burhenne 2003]; 0.0058 mM for caffeoyl-CoA (isoenzyme 1) [Burhenne 2003]; 0.0061 mM for feruloyl-CoA (isoenzyme 1) [Burhenne 2003]; 0.0065 mM for agmatine (isoenzyme 2) [Burhenne 2003]; 0.0066 mM for feruloyl-CoA (recombinant enzyme) [Burhenne 2003]; 0.0081 mM for agmatine (recombinant enzyme) [Burhenne 2003]; 0.00056 mM for cinnamoyl-CoA (wild type enzyme isoform ACT2, at pH 7.5 and 25°C) [Yamane 2021]; 0.00057 mM for feruloyl-CoA (wild type enzyme isoform ACT1-1, at pH 7.5 and 25°C) [Yamane 2021]; 0.00061 mM for 4-coumaroyl-CoA (mutant enzyme E372A of isoform ACT1-1, at pH 7.5 and 25°C) [Yamane 2021]; 0.000789 mM for 4-coumaroyl-CoA (mutant enzyme W376A of isoform ACT1-1, at pH 7.5 and 25°C) [Yamane 2021]; 0.00092 mM for 4-coumaroyl-CoA (wild type enzyme isoform ACT1-1, at pH 7.5 and 25°C) [Yamane 2021]; 0.00106 mM for 4-coumaroyl-CoA (wild type enzyme isoform ACT2, at pH 7.5 and 25°C) [Yamane 2021]; 0.00108 mM for 4-coumaroyl-CoA (mutant enzyme E374A of isoform ACT1-1, at pH 7.5 and 25°C) [Yamane 2021]; 0.00191 mM for caffeoyl-CoA (wild type enzyme isoform ACT1-1, at pH 7.5 and 25°C) [Yamane 2021]; 0.00201 mM for cinnamoyl-CoA (wild type enzyme isoform ACT1-1, at pH 7.5 and 25°C) [Yamane 2021]; 0.0028 mM for caffeoyl-CoA (wild type enzyme isoform ACT2, at pH 7.5 and 25°C) [Yamane 2021]; 0.00387 mM for agmatine (wild type enzyme isoform ACT1-1, at pH 7.5 and 25°C) [Yamane 2021]; 0.0571 mM for agmatine (mutant enzyme E374A of isoform ACT1-1, at pH 7.5 and 25°C) [Yamane 2021]; 0.131 mM for agmatine (wild type enzyme isoform ACT2, at pH 7.5 and 25°C) [Yamane 2021]
KM in Hordeum vulgare: 0.146 mM for agmatine (mutant enzyme E372A of isoform ACT1-1, at pH 7.5 and 25°C) [Yamane 2021]; 125 mM for feruloyl-CoA (wild type enzyme isoform ACT2, at pH 7.5 and 25°C) [Yamane 2021]
kcat in Hordeum vulgare: 0.068 s-1 for 4-coumaroyl-CoA (mutant enzyme W376A of isoform ACT1-1, at pH 7.5 and 25°C) [Yamane 2021]; 1.17 s-1 for agmatine (mutant enzyme E372A of isoform ACT1-1, at pH 7.5 and 25°C) [Yamane 2021]; 1.38 s-1 for 4-coumaroyl-CoA (mutant enzyme E372A of isoform ACT1-1, at pH 7.5 and 25°C) [Yamane 2021]; 3.92 s-1 for agmatine (wild type enzyme isoform ACT2, at pH 7.5 and 25°C) [Yamane 2021]; 4.73 s-1 for 4-coumaroyl-CoA (wild type enzyme isoform ACT2, at pH 7.5 and 25°C) [Yamane 2021]; 8.79 s-1 for caffeoyl-CoA (wild type enzyme isoform ACT2, at pH 7.5 and 25°C) [Yamane 2021]; 9.3 s-1 for 4-coumaroyl-CoA (mutant enzyme E374A of isoform ACT1-1, at pH 7.5 and 25°C) [Yamane 2021]; 10.9 s-1 for agmatine (mutant enzyme E374A of isoform ACT1-1, at pH 7.5 and 25°C) [Yamane 2021]; 16.7 s-1 for feruloyl-CoA (wild type enzyme isoform ACT2, at pH 7.5 and 25°C) [Yamane 2021]; 20.1 s-1 for caffeoyl-CoA (wild type enzyme isoform ACT1-1, at pH 7.5 and 25°C) [Yamane 2021]; 21.9 s-1 for cinnamoyl-CoA (wild type enzyme isoform ACT2, at pH 7.5 and 25°C) [Yamane 2021]; 34 s-1 for feruloyl-CoA (wild type enzyme isoform ACT1-1, at pH 7.5 and 25°C) [Yamane 2021]; 51 s-1 for 4-coumaroyl-CoA (wild type enzyme isoform ACT1-1, at pH 7.5 and 25°C) [Yamane 2021]; 54.5 s-1 for agmatine (wild type enzyme isoform ACT1-1, at pH 7.5 and 25°C) [Yamane 2021]; 110 s-1 for cinnamoyl-CoA (wild type enzyme isoform ACT1-1, at pH 7.5 and 25°C) [Yamane 2021]
kcat/KM in Hordeum vulgare: 8 mM-1 s-1 for agmatine (mutant enzyme E372A of isoform ACT1-1, at pH 7.5 and 25°C) [Yamane 2021]; 30 mM-1 s-1 for agmatine (wild type enzyme isoform ACT2, at pH 7.5 and 25°C) [Yamane 2021]; 86 mM-1 s-1 for 4-coumaroyl-CoA (mutant enzyme W376A of isoform ACT1-1, at pH 7.5 and 25°C) [Yamane 2021]; 190 mM-1 s-1 for agmatine (mutant enzyme E374A of isoform ACT1-1, at pH 7.5 and 25°C) [Yamane 2021]; 2270 mM-1 s-1 for 4-coumaroyl-CoA (mutant enzyme E372A of isoform ACT1-1, at pH 7.5 and 25°C) [Yamane 2021]; 3140 mM-1 s-1 for caffeoyl-CoA (wild type enzyme isoform ACT2, at pH 7.5 and 25°C) [Yamane 2021]; 4470 mM-1 s-1 for 4-coumaroyl-CoA (wild type enzyme isoform ACT2, at pH 7.5 and 25°C) [Yamane 2021]; 8590 mM-1 s-1 for 4-coumaroyl-CoA (mutant enzyme E374A of isoform ACT1-1, at pH 7.5 and 25°C) [Yamane 2021]; 10500 mM-1 s-1 for caffeoyl-CoA (wild type enzyme isoform ACT1-1, at pH 7.5 and 25°C) [Yamane 2021]; 13400 mM-1 s-1 for feruloyl-CoA (wild type enzyme isoform ACT2, at pH 7.5 and 25°C) [Yamane 2021]; 14100 mM-1 s-1 for agmatine (wild type enzyme isoform ACT1-1, at pH 7.5 and 25°C) [Yamane 2021]; 39000 mM-1 s-1 for cinnamoyl-CoA (wild type enzyme isoform ACT2, at pH 7.5 and 25°C) [Yamane 2021]; 54600 mM-1 s-1 for cinnamoyl-CoA (wild type enzyme isoform ACT1-1, at pH 7.5 and 25°C) [Yamane 2021]; 55400 mM-1 s-1 for 4-coumaroyl-CoA (wild type enzyme isoform ACT1-1, at pH 7.5 and 25°C) [Yamane 2021]; 59600 mM-1 s-1 for feruloyl-CoA (wild type enzyme isoform ACT1-1, at pH 7.5 and 25°C) [Yamane 2021]
Specific activity in Hordeum vulgare: 0.393 µmol/min/mg [Bird 1983a]; 1.22 µmol/min/mg [Bird 1983b]; 1.78 µmol/min/mg [Burhenne 2003]; 11.34 µmol/min/mg (recombinant enzyme) [Burhenne 2003]
Localisation in Hordeum vulgare: soluble [Bird 1983b]
Source tissue in Hordeum vulgare: seedling [Bird 1981, Bird 1983b]; seedling (shoots, not seeds) [Bird 1983a]; seedling (maximal activity 3-4 days after germination at 22°C in the dark) [Bird 1983a]; shoot [Yamane 2021]
Variants in Hordeum vulgare: E372A (the mutant shows strongly reduced activity compared to the wild type enzyme) [Yamane 2021]; E374A (the mutant shows strongly reduced activity compared to the wild type enzyme) [Yamane 2021]; W376A (the mutant shows strongly reduced activity compared to the wild type enzyme) [Yamane 2021]
Subunits in Hordeum vulgare: monomer (1 * 48000, SDS-PAGE) [Burhenne 2003]
Molecular weight in Hordeum vulgare: 40000 Da (gel filtration) [Bird 1983a]; 40000 Da [Bird 1983b, Burhenne 2003]; 48000 Da (1 * 48000, SDS-PAGE) [Burhenne 2003]
pH optimum in Hordeum vulgare: 8.5 [Bird 1981]; 7.5 [Bird 1983a, Bird 1983b, Burhenne 2003]
pH range in Hordeum vulgare: 7-8 (approx. half-maximal activity at pH 7.0 and 8.0) [Bird 1983a, Bird 1983b]; 6.9-8.1 (half-maximal activity at pH 6.9 and pH 8.1) [Burhenne 2003]
Temperature optimum in Hordeum vulgare: 30 °C (assay at) [Bird 1981]; 40 °C [Burhenne 2003]
Temperature range in Hordeum vulgare: 20-50 °C [Burhenne 2003]
Stability in Hordeum vulgare: 2-mercaptoethanol stabilizes [Bird 1983b]
Storage in Hordeum vulgare: -40°C, concentrated preparation at least 1 month, negligible loss of activity [Bird 1983a]; 0°C, 100 mM Tris, pH 7.5, 1 mM EDTA, 10 mM 2-mercaptoethanol, 50 mM KCl [Burhenne 2003]
Cloning in Hordeum vulgare: expression in Escherichia coli [Burhenne 2003]; expressed in Escherichia coli BL21CodonPlus(DE3)RP cells [Yamane 2021]
Purification in Hordeum vulgare: ammonium sulfate, Biogel A, Sepharose 4B-agmatine [Bird 1983a]; Blue Sepharose, t-butyl-Sepharose, Resource Q, Superose 12 HR [Burhenne 2003]
Names used in Hordeum vulgare: ACT [Nomura 2007]; agmatine coumaroyltransferase [Nomura 2007]; ACT1-1 (isoform) [Yamane 2021]; ACT2 (isoform) [Yamane 2021]; agmatine p-coumaroyltransferase [Yamane 2021]

Protein in Triticum aestivum: Q84QG5 [Nomura 2007]; LOC123050224 (A0A3B6DKZ2) (cultivar Chinese Spring) [Yamane 2021]
Natural substrates and products in Triticum aestivum: 4-coumaroyl-CoA + agmatine -> CoA + N-(4-guanidinobutyl)-4-hydroxycinnamamide [Yamane 2021]
Substrates and products in Triticum aestivum: 4-coumaroyl-CoA + putrescine -> CoA + coumaroylputrescine [Yamane 2021]; 4-coumaroyl-CoA + spermidine -> CoA + coumaroylspermidine [Yamane 2021]; 4-coumaroyl-CoA + spermine -> CoA + coumaroylspermine [Yamane 2021]; caffeoyl-CoA + agmatine -> CoA + caffeoylagmatine [Yamane 2021]; cinnamoyl-CoA + agmatine -> CoA + cinnamoylagmatine [Yamane 2021]; feruloyl-CoA + agmatine -> CoA + feruloylagmatine [Yamane 2021]
KM in Triticum aestivum: 0.00074 mM for cinnamoyl-CoA (wild type enzyme isoform ACT2, at pH 7.5 and 25°C) [Yamane 2021]; 0.0008 mM for feruloyl-CoA (wild type enzyme isoform ACT1-1, at pH 7.5 and 25°C) [Yamane 2021]; 0.00088 mM for feruloyl-CoA (wild type enzyme isoform ACT2, at pH 7.5 and 25°C) [Yamane 2021]; 0.00112 mM for cinnamoyl-CoA (wild type enzyme isoform ACT1-1, at pH 7.5 and 25°C) [Yamane 2021]; 0.00123 mM for 4-coumaroyl-CoA (wild type enzyme isoform ACT1-1, at pH 7.5 and 25°C) [Yamane 2021]; 0.00187 mM for caffeoyl-CoA (wild type enzyme isoform ACT1-1, at pH 7.5 and 25°C) [Yamane 2021]; 0.00221 mM for 4-coumaroyl-CoA (wild type enzyme isoform ACT2, at pH 7.5 and 25°C) [Yamane 2021]; 0.00285 mM for caffeoyl-CoA (wild type enzyme isoform ACT2, at pH 7.5 and 25°C) [Yamane 2021]; 0.00313 mM for agmatine (wild type enzyme isoform ACT1-1, at pH 7.5 and 25°C) [Yamane 2021]; 0.162 mM for agmatine (wild type enzyme isoform ACT2, at pH 7.5 and 25°C) [Yamane 2021]
kcat in Triticum aestivum: 3.22 s-1 for 4-coumaroyl-CoA (wild type enzyme isoform ACT2, at pH 7.5 and 25°C) [Yamane 2021]; 6.28 s-1 for caffeoyl-CoA (wild type enzyme isoform ACT1-1, at pH 7.5 and 25°C) [Yamane 2021]; 8.53 s-1 for feruloyl-CoA (wild type enzyme isoform ACT1-1, at pH 7.5 and 25°C) [Yamane 2021]; 9.43 s-1 for 4-coumaroyl-CoA (wild type enzyme isoform ACT1-1, at pH 7.5 and 25°C) [Yamane 2021]; 10 s-1 for caffeoyl-CoA (wild type enzyme isoform ACT2, at pH 7.5 and 25°C) [Yamane 2021]; 12.2 s-1 for agmatine (wild type enzyme isoform ACT2, at pH 7.5 and 25°C) [Yamane 2021]; 16.3 s-1 for cinnamoyl-CoA (wild type enzyme isoform ACT2, at pH 7.5 and 25°C) [Yamane 2021]; 16.9 s-1 for cinnamoyl-CoA (wild type enzyme isoform ACT1-1, at pH 7.5 and 25°C) [Yamane 2021]; 19.8 s-1 for agmatine (wild type enzyme isoform ACT1-1, at pH 7.5 and 25°C) [Yamane 2021]; 22.7 s-1 for feruloyl-CoA (wild type enzyme isoform ACT2, at pH 7.5 and 25°C) [Yamane 2021]
kcat/KM in Triticum aestivum: 75 mM-1 s-1 for agmatine (wild type enzyme isoform ACT2, at pH 7.5 and 25°C) [Yamane 2021]; 1460 mM-1 s-1 for 4-coumaroyl-CoA (wild type enzyme isoform ACT2, at pH 7.5 and 25°C) [Yamane 2021]; 3360 mM-1 s-1 for caffeoyl-CoA (wild type enzyme isoform ACT1-1, at pH 7.5 and 25°C) [Yamane 2021]; 3510 mM-1 s-1 for caffeoyl-CoA (wild type enzyme isoform ACT2, at pH 7.5 and 25°C) [Yamane 2021]; 6330 mM-1 s-1 for agmatine (wild type enzyme isoform ACT1-1, at pH 7.5 and 25°C) [Yamane 2021]; 7670 mM-1 s-1 for 4-coumaroyl-CoA (wild type enzyme isoform ACT1-1, at pH 7.5 and 25°C) [Yamane 2021]; 10700 mM-1 s-1 for feruloyl-CoA (wild type enzyme isoform ACT1-1, at pH 7.5 and 25°C) [Yamane 2021]; 15100 mM-1 s-1 for cinnamoyl-CoA (wild type enzyme isoform ACT1-1, at pH 7.5 and 25°C) [Yamane 2021]; 22000 mM-1 s-1 for cinnamoyl-CoA (wild type enzyme isoform ACT2, at pH 7.5 and 25°C) [Yamane 2021]; 25900 mM-1 s-1 for feruloyl-CoA (wild type enzyme isoform ACT2, at pH 7.5 and 25°C) [Yamane 2021]
Source tissue in Triticum aestivum: shoot [Yamane 2021]
Crystal structure in Triticum aestivum: isoform ACT2, hanging drop vapor diffusion method, using 100 mM MMT buffer pH 6.5, 25% (w/v) polyethylene glycol 1500 [Yamane 2021]
Cloning in Triticum aestivum: expressed in Escherichia coli BL21CodonPlus(DE3)RP cells [Yamane 2021]
Purification in Triticum aestivum: isoform ACT2 is purified by Talon metal affinity resin column chromatography, anion exchange chromatography, and gel filtration [Yamane 2021]
Names used in Triticum aestivum: ACT [Nomura 2007]; agmatine coumaroyltransferase [Nomura 2007]; ACT1-1 (isoform) [Yamane 2021]; ACT2 (isoform) [Yamane 2021]; agmatine p-coumaroyltransferase [Yamane 2021]

Protein in Arabidopsis thaliana: wild-type and mutants, infection of rosette leaves with the fungus Alternaria brassicicola strain MAFF237450 [Muroi 2009]; ACT (Q9FNP9) [Muroi 2012, Li 2018]
Natural substrates and products in Arabidopsis thaliana: feruloyl-CoA + agmatine -> CoA + feruloyl agmatine (30°C, pH 7.5, pathway analysis with stable isotope-labeled precursors) [Muroi 2009]; feruloyl-CoA + putrescine -> CoA + feruloylputrescine (30°C, pH 7.5, pathway analysis with stable isotope-labeled precursors) [Muroi 2009]; p-coumaroyl-CoA + agmatine -> CoA + p-coumaroylagmatine (30°C, pH 7.5, pathway analysis with stable isotope-labeled precursors) [Muroi 2009]; p-coumaroyl-CoA + putrescine -> CoA + p-coumaroylputrescine (30°C, pH 7.5, pathway analysis with stable isotope-labeled precursors) [Muroi 2009]; 4-coumaroyl-CoA + agmatine -> CoA + 4-coumaroylagmatine [Li 2018]; feruloyl-CoA + agmatine -> CoA + feruloylagmatine [Li 2018]
Inhibitors (-) in Arabidopsis thaliana: agmatine (the presence of this substrate inhibits the enzyme reaction with putrescine) [Muroi 2009]; enterokinase (the removal of the thioredoxin domain by enterokinase decreases the enzyme activity but does not alter the relative amounts of products) [Muroi 2009]; putrescine or feruloyl-CoA do not inhibit the enzyme reaction with agmantine and p-coumaroyl-CoA [Muroi 2009]; p-Coumaroyl-CoA (the presence of this substrate inhibits the enzyme reaction with feruloyl-CoA) [Muroi 2009]
Specific activity in Arabidopsis thaliana: 0.00000003 µmol/min/mg (with substrates p-coumaroyl-CoA + agmatine + putrescine 0.0018 nmol coumaroylputrescine/mg/protein/h, recombinant enzyme, 30°C, pH 7.5) [Muroi 2009]; 0.000000085 µmol/min/mg (with substrates feruloyl-CoA + putrescine 0.0051 nmol feruloylputrescine/mg/protein/h, recombinant enzyme, 30°C, pH 7.5) [Muroi 2009]; 0.000000933 µmol/min/mg (with substrates p-coumaroyl-CoA + putrescine 0.056 nmol p-coumaroylputrescine/mg/protein/h, recombinant enzyme, 30°C, pH 7.5) [Muroi 2009]; 0.00002 µmol/min/mg (with substrates p-coumaroyl-CoA + feruloyl-CoA + agmatine 1.2 nmol feruloylagmatine/mg/protein/h, recombinant enzyme, 30°C, pH 7.5) [Muroi 2009]; 0.00004 µmol/min/mg (with substrates feruloyl-CoA + agmatine 2.4 nmol feruloylagmatine/mg/protein/h, recombinant enzyme, 30°C, pH 7.5) [Muroi 2009]; 0.000112 µmol/min/mg (with substrates p-coumaroyl-CoA + agmatine 6.7 nmol p-coumaroylagmatine/mg/protein/h, recombinant enzyme, 30°C, pH 7.5) [Muroi 2009]; 0.000123 µmol/min/mg (with substrates p-coumaroyl-CoA + agmatine + putrescine 7.4 nmol p-coumaroylagmatine/mg/protein/h, recombinant enzyme, 30°C, pH 7.5) [Muroi 2009]; 0.000187 µmol/min/mg (with substrates p-coumaroyl-CoA + feruloyl-CoA + agmatine 11.2 nmol p-coumaroylagmatine/mg/protein/h, recombinant enzyme, 30°C, pH 7.5) [Muroi 2009]
Function in Arabidopsis thaliana: metabolism (last step in the synthesis of hydroxycinnamic acid amides in plants (anti-pathogenic metabolites), in Arabidopsis thaliana infected with Alternaria brassicicola p-coumaroylagmatine, feruloylagmatine, p-coumaroylputrescine, and feruloylputrescine are identified as anti-fungal agents in vitro and in vivo) [Muroi 2009]; metabolism (the enzyme catalyzes the last reaction of the hydroxycinnamic acid amides biosynthesis) [Li 2018]
Expression in Arabidopsis thaliana: up-regulated (upon infection with Alternaria brassicicola enzyme activity in leaves increases markedly from near zero to almost 20 nmol/mg protein/h within 24 h coinciding with an increase in gene transcripts and in the synthesis products, that accumulate in the area of the lesion, slow decrease beyond 24 h) [Muroi 2009]; up-regulated (enzyme expression is induced by a combination of jasmonic acid and ethylene. ORA59 binds to the enzyme gene promoter) [Li 2018]
Source tissue in Arabidopsis thaliana: leaf (cut off rosette leaves infected with the fungus Alternaria brassicicola) [Muroi 2009]; seedling [Li 2018]
Variants in Arabidopsis thaliana: enzyme expression in Torenia hybrida leads to accumulation of hydroxycinnamic acids, predominantly p-coumaroylagmatine, in transgenic plants, and the hydroxycinnamic acids are isomerized from the trans-form to the cis-form in planta. The transgenic line which accumulates the highest amount of endogenous hydroxycinnamic acids, i.e. total hydroxycinnamic acids at 47.5 mM, is resistant to the necrotrophic fungus, Botrytis cinerea. The transformants are not significantly resistant to three representative herbivores, Frankliniella occidentalis, Aphis gossypii, and Tetranychus ludeni [Muroi 2012]
Molecular weight in Arabidopsis thaliana: 70000 Da (SDS-PAGE) [Muroi 2009]
Cloning in Arabidopsis thaliana: PCR-amplification, expression in Escherichia coli BL21(DE3) [Muroi 2009]; expression in Torenia hybrida [Muroi 2012]
Purification in Arabidopsis thaliana: frozen leaves are homogenized in 100 mM Tris buffer, pH 7.5, containing 10 mM 2-mercaptoethanol and 5 mM DTT, centrifugation, supernatant applied to Sephadex G-50 column, fluent used for enzyme assays, or recombinant Escherichia coli cells are harvested and resuspended in 100 mM Tris buffer, pH 7.5, containing 1 mM EDTA, 50 mM NaCl, 10% glycerol, lysed with lysozyme, sonicated, centrifuged, supernatant used for enzyme assays and SDS-PAGE [Muroi 2009]
Application in Arabidopsis thaliana: agriculture (enzyme expression in Torenia hybrida leads to accumulation of hydroxycinnamic acids, predominantly p-coumaroylagmatine, in transgenic plants, and the hydroxycinnamic acids are isomerized from the trans-form to the cis-form in planta. The transgenic line which accumulates the highest amount of endogenous hydroxycinnamic acids, i.e. total hydroxycinnamic acids at 47.5 mM, is resistant to the necrotrophic fungus, Botrytis cinerea. The transformants are not significantly resistant to three representative herbivores, Frankliniella occidentalis, Aphis gossypii, and Tetranychus ludeni) [Muroi 2012]
Names used in Arabidopsis thaliana: agmatine coumaroyltransferase [Muroi 2009]; At5g61160 protein [Muroi 2009]; AtACT [Muroi 2009]; ACT [Muroi 2012, Li 2018]; agmatine coumaryl transferase [Li 2018]

Protein in Hordeum murinum: studied in [Yamane 2021]
Natural substrates and products in Hordeum murinum: 4-coumaroyl-CoA + agmatine -> CoA + N-(4-guanidinobutyl)-4-hydroxycinnamamide [Yamane 2021]
Substrates and products in Hordeum murinum: 4-coumaroyl-CoA + putrescine -> CoA + coumaroylputrescine [Yamane 2021]; 4-coumaroyl-CoA + spermidine -> CoA + coumaroylspermidine [Yamane 2021]; 4-coumaroyl-CoA + spermine -> CoA + coumaroylspermine [Yamane 2021]; caffeoyl-CoA + agmatine -> CoA + caffeoylagmatine [Yamane 2021]; cinnamoyl-CoA + agmatine -> CoA + cinnamoylagmatine [Yamane 2021]; feruloyl-CoA + agmatine -> CoA + feruloylagmatine [Yamane 2021]
KM in Hordeum murinum: 0.00036 mM for 4-coumaroyl-CoA (wild type enzyme, at pH 7.5 and 25°C) [Yamane 2021]; 0.00126 mM for cinnamoyl-CoA (wild type enzyme, at pH 7.5 and 25°C) [Yamane 2021]; 0.00291 mM for caffeoyl-CoA (wild type enzyme, at pH 7.5 and 25°C) [Yamane 2021]; 0.205 mM for agmatine (wild type enzyme, at pH 7.5 and 25°C) [Yamane 2021]; 149 mM for feruloyl-CoA (wild type enzyme, at pH 7.5 and 25°C) [Yamane 2021]
kcat in Hordeum murinum: 1.33 s-1 for 4-coumaroyl-CoA (wild type enzyme, at pH 7.5 and 25°C) [Yamane 2021]; 6.4 s-1 for agmatine (wild type enzyme, at pH 7.5 and 25°C) [Yamane 2021]; 13.1 s-1 for caffeoyl-CoA (wild type enzyme, at pH 7.5 and 25°C) [Yamane 2021]; 18.1 s-1 for feruloyl-CoA (wild type enzyme, at pH 7.5 and 25°C) [Yamane 2021]; 24.1 s-1 for cinnamoyl-CoA (wild type enzyme, at pH 7.5 and 25°C) [Yamane 2021]
kcat/KM in Hordeum murinum: 31 mM-1 s-1 for agmatine (wild type enzyme, at pH 7.5 and 25°C) [Yamane 2021]; 3720 mM-1 s-1 for 4-coumaroyl-CoA (wild type enzyme, at pH 7.5 and 25°C) [Yamane 2021]; 4510 mM-1 s-1 for caffeoyl-CoA (wild type enzyme, at pH 7.5 and 25°C) [Yamane 2021]; 12200 mM-1 s-1 for feruloyl-CoA (wild type enzyme, at pH 7.5 and 25°C) [Yamane 2021]; 19200 mM-1 s-1 for cinnamoyl-CoA (wild type enzyme, at pH 7.5 and 25°C) [Yamane 2021]
Source tissue in Hordeum murinum: shoot [Yamane 2021]
Cloning in Hordeum murinum: expressed in Escherichia coli BL21CodonPlus(DE3)RP cells [Yamane 2021]
Names used in Hordeum murinum: ACT [Yamane 2021]; agmatine p-coumaroyltransferase [Yamane 2021]

Protein in Oryza sativa Japonica Group: AHT1 (Q7XPK7) (cultivar Nipponbare) [Yamane 2021]
Natural substrates and products in Oryza sativa Japonica Group: 4-coumaroyl-CoA + agmatine -> CoA + N-(4-guanidinobutyl)-4-hydroxycinnamamide [Yamane 2021]
Substrates and products in Oryza sativa Japonica Group: 4-coumaroyl-CoA + putrescine -> ? [Yamane 2021]; 4-coumaroyl-CoA + spermidine -> ? [Yamane 2021]; 4-coumaroyl-CoA + spermine -> ? [Yamane 2021]; caffeoyl-CoA + agmatine -> ? [Yamane 2021]; cinnamoyl-CoA + agmatine -> ? [Yamane 2021]; feruloyl-CoA + agmatine -> ? [Yamane 2021]
KM in Oryza sativa Japonica Group: 0.00097 mM for 4-coumaroyl-CoA (wild type enzyme, at pH 7.5 and 25°C) [Yamane 2021]; 0.00199 mM for caffeoyl-CoA (wild type enzyme, at pH 7.5 and 25°C) [Yamane 2021]; 0.00233 mM for cinnamoyl-CoA (wild type enzyme, at pH 7.5 and 25°C) [Yamane 2021]; 0.00256 mM for feruloyl-CoA (wild type enzyme, at pH 7.5 and 25°C) [Yamane 2021]
kcat in Oryza sativa Japonica Group: 0.008 s-1 for caffeoyl-CoA (wild type enzyme, at pH 7.5 and 25°C) [Yamane 2021]; 0.01 s-1 for feruloyl-CoA (wild type enzyme, at pH 7.5 and 25°C) [Yamane 2021]; 0.013 s-1 for 4-coumaroyl-CoA (wild type enzyme, at pH 7.5 and 25°C) [Yamane 2021]; 0.023 s-1 for cinnamoyl-CoA (wild type enzyme, at pH 7.5 and 25°C) [Yamane 2021]
kcat/KM in Oryza sativa Japonica Group: 4 mM-1 s-1 for feruloyl-CoA (wild type enzyme, at pH 7.5 and 25°C) [Yamane 2021]; 4 mM-1 s-1 for caffeoyl-CoA (wild type enzyme, at pH 7.5 and 25°C) [Yamane 2021]; 10 mM-1 s-1 for cinnamoyl-CoA (wild type enzyme, at pH 7.5 and 25°C) [Yamane 2021]; 13 mM-1 s-1 for 4-coumaroyl-CoA (wild type enzyme, at pH 7.5 and 25°C) [Yamane 2021]
Source tissue in Oryza sativa Japonica Group: shoot [Yamane 2021]
Cloning in Oryza sativa Japonica Group: expressed in Escherichia coli BL21(DE3)pLysS cells [Yamane 2021]
Names used in Oryza sativa Japonica Group: agmatine p-coumaroyltransferase [Yamane 2021]; AHT1 [Yamane 2021]

References:
[Bird 1981] Bird, C.R.; Smith, T.A. The biosynthesis of coumaroylagmatine in barley seedlings (1981), Phytochemistry, 20, 2345-2346.
[Bird 1983a] Bird, C.R.; Smith, T.A. Agmatine coumaroyltransferase (barley seedlings) (1983), Methods Enzymol., 94, 344-347.
[Bird 1983b] Bird, C.R.; Smith, T.A. Agmatine coumaroyltransferase from barley seedlings (1983), Phytochemistry, 22, 2401-2403.
[Burhenne 2003] Burhenne, K.; Kristensen, B.K.; Rasmussen, S.K. A new class of N-hydroxycinnamoyltransferases. Purification, cloning, and expression of barley agmatine coumaroyltransferase (EC 2.3.1.64) (2003), J. Biol. Chem., 278, 13919-13927.
[Nomura 2007] Nomura, T.; Ishizuka, A.; Kishida, K.; Islam, A.K.; Endo, T.R.; Iwamura, H.; Ishihara, A. Chromosome arm location of the genes for the biosynthesis of hordatines in barley (2007), Genes Genet. Syst., 82, 455-464.
[Muroi 2009] Muroi, A.; Ishihara, A.; Tanaka, C.; Ishizuka, A.; Takabayashi, J.; Miyoshi, H.; Nishioka, T. Accumulation of hydroxycinnamic acid amides induced by pathogen infection and identification of agmatine coumaroyltransferase in Arabidopsis thaliana (2009), Planta, 230, 517-527.
[Muroi 2012] Muroi, A.; Matsui, K.; Shimoda, T.; Kihara, H.; Ozawa, R.; Ishihara, A.; Nishihara, M.; Arimura, G. Acquired immunity of transgenic torenia plants overexpressing agmatine coumaroyltransferase to pathogens and herbivore pests (2012), Sci. Rep., 2, 689.
[Li 2018] Li, J.; Zhang, K.; Meng, Y.; Hu, J.; Ding, M.; Bian, J.; Yan, M.; Han, J.; Zhou, M. Jasmonic acid/ethylene signaling coordinates hydroxycinnamic acid amides biosynthesis through ORA59 transcription factor (2018), Plant J., 95, 444-457 .
[Yamane 2021] Yamane, M.; Takenoya, M.; Yajima, S.; Sue, M. Molecular and structural characterization of agmatine coumaroyltransferase in Triticeae, the key regulator of hydroxycinnamic acid amide accumulation (2021), Phytochemistry, 189, 112825.